Curated chemical-gene interactions, Comparative Toxicogenomics Database
Organism: Homo sapiens

The compound results in decreased activity of protein:
- KCNH2 (PMID 28551711)

Compound: sertaconazole (MeSH C061131)
